An enzyme

[Reaction]
* ATP + L-phenylalanine + H2O = AMP + diphosphate + D-phenylalanine

[Reactions in KEGG]
* ATP + L-Phenylalanine + H2O <=> AMP + Diphosphate + D-Phenylalanine (R00686)

[Substrates]
* ATP; L-phenylalanine; H2O

[Products]
* AMP; diphosphate; D-phenylalanine

[Pathways]
* Phenylalanine metabolism (map00360)
* D-Amino acid metabolism (map00470)
* Metabolic pathways (map01100)

This enzyme is phenylalanine racemase (ATP-hydrolysing).
EC 5.1.1.11
Class: Isomerases > Racemases and epimerases > Acting on amino acids and derivatives
Systematic name: phenylalanine racemase (ATP-hydrolysing)
Also called: phenylalanine racemase; phenylalanine racemase (adenosine triphosphate-hydrolysing); gramicidin S synthetase I

[History]
* EC 5.1.1.11 created 1972

[References]
* Yamada M and Kurahashi K. Further purification and properties of adenosine triphosphate-dependent phenylalanine racemase of Bacillus brevis Nagano. J Biochem (Tokyo) 66:529-40 (1969) PMID:5354026
